RHEA:52684: pyridoxine + NAD(+) = pyridoxal + NADH + H(+)

Participants:
- pyridoxine: CHEBI:16709; formula C8H11NO3, charge 0; SMILES Cc1ncc(CO)c(CO)c1O
- NAD(+) [NAD(1−)]: CHEBI:57540; formula C21H26N7O14P2, charge -1; SMILES NC(=O)c1ccc[n+]([C@@H]2O[C@H](COP(=O)([O-])OP(=O)([O-])OC[C@H]3O[C@@H](n4cnc5c(N)ncnc54)[C@H](O)[C@@H]3O)[C@@H](O)[C@H]2O)c1
- pyridoxal: CHEBI:17310; formula C8H9NO3, charge 0; SMILES Cc1ncc(CO)c(C=O)c1O
- NADH [NADH(2−)]: CHEBI:57945; formula C21H27N7O14P2, charge -2; SMILES NC(=O)C1=CN([C@@H]2O[C@H](COP(=O)([O-])OP(=O)([O-])OC[C@H]3O[C@@H](n4cnc5c(N)ncnc54)[C@H](O)[C@@H]3O)[C@@H](O)[C@H]2O)C=CC1
- H(+) [hydron]: CHEBI:15378; formula H, charge 1; SMILES [H+]
Reaction SMILES (left to right): CC1=C(O)C(CO)=C(CO)C=N1.NC(=O)C1=CC=C[N+]([C@@H]2O[C@H](COP(=O)([O-])OP(=O)([O-])OC[C@H]3O[C@@H](N4C=NC5=C4N=CN=C5N)[C@H](O)[C@@H]3O)[C@@H](O)[C@H]2O)=C1>>[H]C(=O)C1=C(CO)C=NC(C)=C1O.NC(=O)C1=CN([C@@H]2O[C@H](COP(=O)([O-])OP(=O)([O-])OC[C@H]3O[C@@H](N4C=NC5=C4N=CN=C5N)[C@H](O)[C@@H]3O)[C@@H](O)[C@H]2O)C=CC1.[H+]
Status: approved, chemically balanced.

Enzymes curated in Swiss-Prot (1 proteins, 1 organisms):
- Escherichia coli (strain K12): pdxI, Pyridoxine 4-dehydrogenase (P25906; experimental; PMID:27941785)

Literature: PMID:27941785
